Organism: Streptococcus gordonii str. Challis substr. CH1
Source: RegPrecise 3
Regulator type: RNA regulatory element
Size: 2 genes in 1 operons
Method: comparative genomics reconstruction; positions are relative to the first gene's start codon

Regulated operons:
- ribU-SP_0489. Element: AAAGAGTCTTCAGGG... at -283 (score 111.3). Genes: ribU (SGO_1664): Substrate-specific component RibU of riboflavin ECF transporter; SP_0489 (SGO_1663): Membrane-associated phospholipid phosphatase.

Regulon: FMN regulon
Biological process: Riboflavin biosynthesis
Effector: Flavin mononucleotide
Regulator family: RF00050
Regulog: FMN - Streptococcaceae
